cacna1sa (ZFIN:ZDB-GENE-090514-1)
GO-CAM causal activity model. Organism: Danio rerio.

Annotated activities:
- cacna1sa acts causally upstream of or within not calcium ion import [direct assay: PMID 27793347]